SOX4 (Homo sapiens): relations recorded in Comparative Toxicogenomics Database
Pathway Commons computed the links between genes from records about chemicals. Many just mean that two genes share a chemical or a treatment in the cited papers.

SOX4 has its expression controlled by AHR [PMID 22034498]; CEBPA [PMID 32623605]; INS [PMID 28628672]; MIR335; NOG [PMID 27188386]; PPARA [PMID 19710929]; TGFB1 [PMID 30165855].
SOX4 is affected by 17alpha-ethynylestradiol [PMID 17351261, 17555576, 18936297, 20170705, 23129252, 26865667]; 17beta-estradiol [PMID 16474171, 17404688, 20660070, 25210133, 25575267, 30165855]; 2,3,7,8-tetrachlorodibenzodioxine [PMID 15034205, 20106945, 21570461, 21632981, 22034498, 22298810 and 2 more]; 2-methylcholine [PMID 21179406]; 3-isobutyl-1-methyl-7H-xanthine [PMID 28628672]; 4,4'-sulfonyldiphenol [PMID 28628672]; 4-phenylbutyric acid [PMID 14583596]; 5-aza-2'-deoxycytidine [PMID 21095227]; 5-fluorouracil [PMID 16510598]; Arsenic Trioxide [PMID 15725085]; CD437 [PMID 12958071]; Copper [PMID 20971185]; Dasatinib [PMID 20579391]; Enterolactone [PMID 19167446]; Lactic Acid [PMID 30851411]; N-Nitrosopyrrolidine [PMID 32234424]; O-methyleugenol [PMID 32234424]; Resveratrol [PMID 19167446]; Rosiglitazone [PMID 25572481]; Selenium [PMID 19244175]; Silver [PMID 26014281]; Vitamin E [PMID 19244175]; acrylamide [PMID 28959563, 32763439]; aflatoxin B1 [PMID 20106945, 27153756]; all-trans-retinoic acid [PMID 23830798, 33167477].
SOX4 is affected by atrazine [PMID 22378314]; benzo[a]pyrene [PMID 19770486, 20106945, 21632981, 22316170, 22610609, 27901495 and 2 more]; bisphenol A [PMID 16474171, 20170705, 25181051, 34831106]; bisphenol F [PMID 34831106]; caffeine [PMID 35688186]; calcitriol [PMID 16002434]; camptothecin [PMID 30720231]; celastrol [PMID 17010675]; cisplatin [PMID 21151649, 27392435]; cobalt dichloride [PMID 19376846]; copper(II) sulfate [PMID 19549813]; coumestrol [PMID 19167446]; crocidolite asbestos [PMID 25351596]; cyclosporin A [PMID 20106945, 25562108, 27989131]; deoxynivalenol [PMID 22846391]; dexamethasone [PMID 28628672]; dicrotophos [PMID 28302478]; diuron [PMID 21551480, 35967413]; dorsomorphin [PMID 27188386]; doxorubicin [PMID 17888722, 25896364, 29803840]; entinostat [PMID 26272509, 27188386]; ethyl methanesulfonate [PMID 23649840]; folic acid [PMID 17868486]; formaldehyde [PMID 23649840]; gedunin [PMID 17010675].
SOX4 is affected by genistein [PMID 16474171, 26865667]; hydroquinone [PMID 31256213]; indometacin [PMID 28628672]; iron dichloride [PMID 35984750]; leflunomide [PMID 28988120]; methyl methanesulfonate [PMID 23649840]; nickel atom [PMID 25583101]; oxaliplatin [PMID 16510598]; paracetamol [PMID 29067470]; picoxystrobin [PMID 33512557]; pirinixic acid [PMID 19710929]; polychlorobiphenyl [PMID 16474171]; potassium chromate [PMID 22714537]; progesterone [PMID 17404688, 20660070, 21795739]; pyrimidifen [PMID 33512557]; quercetin [PMID 21632981]; silicon dioxide [PMID 25351596]; silver molecular entity [PMID 29703973]; sodium arsenite [PMID 12727804, 28595984, 34032870]; sulforaphane [PMID 31838189]; temozolomide [PMID 31758290]; testosterone [PMID 33359661]; testosterone enanthate [PMID 17440010]; trichostatin A [PMID 26272509, 27188386]; tunicamycin [PMID 22378314].
SOX4 is affected by valproic acid [PMID 15799026, 23179753, 25979313, 26272509, 27188386, 28001369 and 2 more]; vorinostat [PMID 27188386]; zoledronic acid [PMID 24714768].
SOX4 is in a complex with MIR335.